O-GlycNacylation Remission Retards the Progression of Non-Alcoholic Fatty Liver Disease
O-GlycNacylation Remission Retards the Progression of Non-Alcoholic Fatty Liver Disease. Yicheng Zhou, et al. Cells. 2022 Nov;11(22):3637. PMC9688300, F1

O-GlcNAcylation maintained normal physiological homeostasis in the liver. The HBP regulated the level of O-GlcNAcylation, and OGT catalyzed the transfer of single N-acetyl glucosamine from UDP-GlcNAC to the proteins; hydrolysis of a single N-acetylglucosamine from the proteins by OGA. O-GlcNAcylation of PGC-1α, FoxO1, and CRTC2 increases the expression of gluconeogenic genes and induces hepatic gluconeogenesis. O-GlcNAcylated p53 bound to the PCK1 promoter regulated the PCK1 levels and increased glucose synthesis. LXR, AMPK, ChREBP, and SREBP-1 were directly or indirectly regulated by O-GlcNAcylation, and subsequently, the transcriptional activity of target glycolysis and lipogenic genes was increased. HBP, hexosamine biosynthetic pathway; GFAT, glutamine fructose-6-phosphate amidotransferase; OGT, O-GlcNAc transferase; OGA, O-GlcNAcase; CRTC2, cAMP-regulated transcriptional co-activator 2; CREB, cyclic AMP-responsive element-binding protein; PGC1α, peroxisome proliferator-activated receptor-γ co-activator1α; ChREBP, carbohydrate-responsive element-binding protein; AMPK, AMP-activated protein kinase; SREBP-1, sterol regulatory element-binding protein 1; LXR, liver X receptors; ACC, acetyl-CoA carboxylase; FAS, fatty acid synthase; SCD1, stearoyl-CoA desaturase1; MnSOD, manganese superoxide dismutase.

Automatic matches of the figure's words to Homo sapiens gene names (unchecked): OGT, OGA, CRTC2, PCK1, FAS
Automatic matches of the figure's words to Mus musculus gene names (unchecked): Ogt, Oga, Crtc2, soc, Fas, Acc, Scd1
